MNXR178401: RXN0-281.c

Reaction: S-adenosyl-L-methionine (MNXM1363767) + PD04032 (MNXM588848) = MONOMER0-157 (MNXM570852)
Not balanced or not checked.
Compounds:
- S-adenosyl-L-methionine (MNXM1363767; chebi:59789), C15H23N6O5S, charge 1, SMILES C[S+](CC[C@H]([NH3+])C(=O)[O-])C[C@H]1O[C@@H](N2C=NC3=C2N=CN=C3N)[C@H](O)[C@@H]1O
- PD04032 (MNXM588848; seedM:cpd29476)
- MONOMER0-157 (MNXM570852; seedM:cpd29356)

The same reaction in each source database:
- ModelSEED rxn28628 (RXN0-281.c): S-Adenosyl-L-methionine + PD04032 = MONOMER0-157
